Regulon: Trp_leader regulon
Species: Shewanella sp W3-18-1
Database: RegPrecise 3
Biological process: Tryptophan biosynthesis
Regulator family: RF00513
Regulog: Trp_leader - Shewanellaceae
Regulator type: RNA regulatory element
Size: 6 genes in 1 operons
Method: comparative genomics reconstruction; positions are relative to the first gene's start codon

Regulated operons:
- trpE-trpG-trpD-trpC-trpB-trpA. Element: CATCATTTGGTGGTG... at -200 (score 42.6). Genes: trpE (Sputw3181_1605): Anthranilate synthase, aminase component (EC 4.1.3.27) # TrpAa; trpG (Sputw3181_1604): Anthranilate synthase, amidotransferase component (EC 4.1.3.27) # TrpAb; trpD (Sputw3181_1603): Anthranilate phosphoribosyltransferase (EC 2.4.2.18); trpC (Sputw3181_1602): Indole-3-glycerol phosphate synthase (EC 4.1.1.48) / Phosphoribosylanthranilate isomerase (EC 5.3.1.24); trpB (Sputw3181_1601): Tryptophan synthase beta chain (EC 4.2.1.20); trpA (Sputw3181_1600): Tryptophan synthase alpha chain (EC 4.2.1.20).
